Pathway figure: pH-Responsive therapeutic solid lipid nanoparticles for reducing P-glycoprotein-mediated drug efflux of multidrug resistant cancer cells
Paper: pH-Responsive therapeutic solid lipid nanoparticles for reducing P-glycoprotein-mediated drug efflux of multidrug resistant cancer cells. Hsin-Hung Chen, et al. Int J Nanomedicine. 2015;10:5035-5048. PMC4531030, Figure 1
Possible Homo sapiens genes, matched automatically to the figure's text: ABCB1

Caption: Cholesterol-PEG-coated therapeutic solid lipid nanoparticles and the pathway to induce apoptosis of MDR cancer cells by inhibiting the P-gp activity.Abbreviations: PEG, poly(ethylene glycol); MDR, multidrug resistance; P-gp, permeability glycoprotein; EPR, enhanced permeability and retention; ERC, endocytic recycling compartment.
